WSB1 (WD repeat and SOCS box containing 1)
Homo sapiens, UbiBrowser, known E3 ligase substrates

E3 family: DWD

Substrates (3):
- DIO2 (iodothyronine deiodinase 2): WSB1_HUMAN
- HIPK2 (homeodomain interacting protein kinase 2): Domain analysis of WSB-1 showed that WD40-repeats and the SOCS box were required for its interaction with and degradation of HIPK2, respectively; PMID 18093972
- LRRK2 (leucine rich repeat kinase 2): WSB1 ubiquitinates LRRK2 through K27 and K29 linkage chains; PMID 27273569
